Genes for which expression is significantly correlated with coma score

Organism: Plasmodium falciparum 3D7
Source: Malaria Parasite Metabolic Pathways (MPMP)

Roles in the map and the genes that fill them:
- PF3D7_1438500: cleavage and polyadenylation specificity factor subunit 3, putative
- PF3D7_1218300: AP-2 complex subunit mu
- PF3D7_1226600: proliferating cell nuclear antigen 2
- PF3D7_1106300
- PF3D7_0411900: DNA polymerase alpha
- PF3D7_1314200: telomerase reverse transcriptase
- PF3D7_0530600: XAP-5 DNA binding protein, putative
- PF3D7_1327200: ribonuclease P protein subunit RPR2, putative
- PF3D7_0730300: AP2 domain transcription factor AP2-L, putative
- PF3D7_0926900: replication termination factor, putative
- PF3D7_0620500: cleavage stimulation factor subunit 1, putative
- PF3D7_0726300: DNA mismatch repair protein PMS1, putative
- PF3D7_0319200: ccr4 domain-containing protein 4, putative
- PF3D7_0206000: DNA repair protein RAD2, putative
- PF3D7_0709600: ribonucleases P/MRP protein subunit POP1, putative
- PF3D7_0910500
- PF3D7_1445600: RNA-binding protein, putative
- PF3D7_0706000
- PF3D7_1332700: ATP-dependent RNA helicase DBP8, putative
- PF3D7_0818000: U4/U6.U5 small nuclear ribonucleoprotein, putative
- PF3D7_1248200: RNA-binding protein, putative
- PF3D7_1347500: DNA/RNA-binding protein Alba 4
- PF3D7_1445900: ATP-dependent RNA helicase ddx17
- PF3D7_1346300
- PF3D7_0823200: RNA-binding protein, putative
- PF3D7_0923000: DNA-directed RNA polymerase II subunit RPB3
- PF3D7_1340100: exosome complex component RRP42, putative
- PF3D7_1123900: 13 kda ribonucleoprotein-associated protein, putative
- PF3D7_0909700: FHA domain protein, putative
- PF3D7_1307600: DNA-directed RNA polymerase subunit alpha, putative
- PF3D7_1004400: RNA-binding protein, putative
- PF3D7_0817100: tRNA modification GTPase, putative
- PF3D7_0829800
- PF3D7_1443500: poly(A)-specific ribonuclease PARN, putative
- PF3D7_1478900
- PF3D7_1139300: ap2 domain transcription factor ap2-g5, putative
- PF3D7_0308400
- PF3D7_1443300: U6 snRNA-associated Sm-like protein LSm5, putative
- PF3D7_1205100: O-phosphoseryl-tRNA(Sec) selenium transferase, putative
- PF3D7_0716400
- PF3D7_0705000: mrna cap guanine-n7 methyltransferase, putative
- PF3D7_1343200: tRNA guanosine-2'-O-methyltransferase, putative
- PF3D7_0829300
- PF3D7_1207600: tRNA dimethylallyltransferase, putative
- PF3D7_0610200: RNA-binding protein, putative
- PF3D7_1031500
- PF3D7_1246600: pre-mRNA-splicing factor CWC26, putative
- PF3D7_1250000: rRNA-processing protein fcf2, putative
- PF3D7_1443800: pre-mrna-splicing factor cwc24
- PF3D7_1035000: U2 snRNA/tRNA pseudouridine synthase, putative
- PF3D7_0804600: tRNA pseudouridine synthase, putative
- PF3D7_1434100: queuine tRNA-ribosyltransferase, putative
- PF3D7_0906300: Maf-like protein, putative
- PF3D7_1320900: RNA-binding protein, putative
- PF3D7_0720100: pre-rRNA-processing protein ESF2, putative
- PF3D7_1406000: RNA-binding protein 8a, putative
- PF3D7_1439100: DEAD/DEAH box helicase, putative
- PF3D7_1464400: zinc finger protein, putative
- PF3D7_0717400: queuine tRNA-ribosyltransferase, putative
- PF3D7_0914000: pseudouridylate synthase, putative
- PF3D7_1468800
- PF3D7_0506800: transcription factor 25, putative
- PF3D7_0704200: RNA cytosine C(5)-methyltransferase, putative
- PF3D7_0319500: RNA-binding protein, putative
- PF3D7_1305400
- PF3D7_0403200: pre-mRNA splicing factor, putative
- PF3D7_0723900
- PF3D7_1441900: RNA polymerase II transcription factor B subunit 5, putative
- PF3D7_1234800: splicing factor 3B subunit 3, putative
- PF3D7_1129400: RNA (cytosine-C(5))-methyltransferase, putative
- PF3D7_1209200: U6 snRNA-associated Sm-like protein LSm7, putative
- PF3D7_0522800: pre-mRNA-splicing factor BUD31, putative
- PF3D7_1251500: ATP-dependent RNA helicase drs1, putative
- PF3D7_1467500: DNA/RNA-binding protein KIN17, putative
- PF3D7_1030600: tRNA N6-adenosine threonylcarbamoyltransferase
- PF3D7_0521300: zinc finger protein, putative
- PF3D7_0716000: RNA-binding protein, putative
- PF3D7_0827000: ATP-dependent RNA helicase DBP10, putative
- PF3D7_0322100: mRNA-capping enzyme subunit beta
- PF3D7_1408200: AP2 domain transcription factor AP2-G2
- PF3D7_0315100
- PF3D7_0819100: BRIX domain, putative
- PF3D7_0309500: asparagine synthetase [glutamine-hydrolyzing], putative
- PF3D7_1450100: signal recognition particle subunit SRP54
- PF3D7_1142500: 60S ribosomal protein L28
- PF3D7_0715600: GTP-binding translation elongation factor tu family protein, putative
- PF3D7_0628800: glutamyl-tRNA(Gln) amidotransferase subunit B, putative
- PF3D7_1144300: 60S ribosomal protein L41
- PF3D7_0110100
- PF3D7_0322400
- PF3D7_1465900: 40S ribosomal protein S3
- PF3D7_1203200: signal recognition particle subunit SRP14
- PF3D7_0511000: translationally-controlled tumor protein homolog
- PF3D7_0219400: ribosome associated membrane protein RAMP4, putative
- PF3D7_0311200
- PF3D7_1013900: translation initiation factor eIF-2B subunit delta, putative
- PF3D7_1250600: translation initiation factor eIF-2B subunit beta, putative
- PF3D7_0319600
- PF3D7_1410900: ribosome maturation protein SBDS, putative
- PF3D7_1348300: elongation factor Tu, putative
- PF3D7_1244800: translation machinery-associated protein 46, putative
- PF3D7_0934100
- PF3D7_1005000: methionine--tRNA ligase, putative
- PF3D7_1126000: threonine--tRNA ligase
- PF3D7_0606200: ubiquitin-conjugating enzyme E2 PEX4, putative
- PF3D7_1108400
- PF3D7_1226300: haloacid dehalogenase-like hydrolase, putative
- PF3D7_0821100: protein kinase 1
- PF3D7_1113100: protein tyrosine phosphatase
- PF3D7_1407800: plasmepsin IV
- PF3D7_1408000: plasmepsin II
- PF3D7_1116700: dipeptidyl aminopeptidase 1 cathepsin C, homolog
- PF3D7_1355700: NLI interacting factor-like phosphatase, putative
- PF3D7_1203900: ubiquitin-conjugating enzyme E2
- PF3D7_1450000: serine/threonine protein kinase, putative
- PF3D7_0529900: RING zinc finger protein, putative
- PF3D7_0818200: 14-3-3 protein
- PF3D7_1248500: bax inhibitor 1, putative
- PF3D7_1441600: acid cluster protein 33 homologue, putative
- PF3D7_1115400: cysteine proteinase falcipain 3
- PF3D7_1228300: NIMA related kinase 1
- PF3D7_1116800
- PF3D7_0912400: alkaline phosphatase, putative
- PF3D7_1407900: plasmepsin I
- PF3D7_0313100: ubiquitin-protein ligase, putative
- PF3D7_0905700: autophagy-related protein 3, putative
- PF3D7_1118200
- PF3D7_1015600: heat shock protein 60
- PF3D7_0111000
- PF3D7_1115900: palmitoyltransferase DHHC9
- PF3D7_0610600: calcium-dependent protein kinase 2
- PF3D7_0515900: NLI interacting factor-like phosphatase, putative
- PF3D7_1118400: haloacid dehalogenase-like hydrolase, putative
- PF3D7_0728600: ring zinc finger protein, putative
- PF3D7_1141700: OTU domain-containing protein, putative
- PF3D7_0807700: serine protease DegP
- PF3D7_1314600: lipoate-protein ligase 1
- PF3D7_0717500: calcium-dependent protein kinase 4, CDPK4
- PF3D7_1430300: acid phosphatase, putative
- PF3D7_0413900: ubiquitin carboxyl-terminal hydrolase 13, putative
- PF3D7_0724600: protein kinase, putative
- PF3D7_1420300: DNL-type zinc finger protein; hsp70-escort protein 1
- PF3D7_1418000: ubiquitin fusion degradation protein UFD1, putative
- PF3D7_1116300: peptidyl-prolyl cis-trans isomerase
- PF3D7_0932100: protein MAM3, putative
- PF3D7_1107500: prefoldin, putative
- PF3D7_0817500: histidine triad nucleotide-binding protein 1
- PF3D7_1417300: autophagy-related protein 4, putative cysteine protease ATG4, putative
- PF3D7_1123100: calcium-dependent protein kinase 7
- PF3D7_1122800: calcium-dependent protein kinase 6
- PF3D7_0704600: HECT-type E3 ubiquitin ligase UT
- PF3D7_0510400: PDCD2 domain-containing protein, putative
- PF3D7_0930600: peptidyl-prolyl cis-trans isomerase
- PF3D7_1138600: beta-catenin-like protein 1, putative
- PF3D7_0904600
- PF3D7_1234100: bromodomain protein 5
- PF3D7_1006900: PPPDE peptidase, putative
- PF3D7_1014400: MO15-related protein kinase
- PF3D7_1323900: protein BCP1, putative
- PF3D7_1233900: sentrin-specific protease 1
- PF3D7_1429500: diphthamide biosynthesis protein 2, putative
- PF3D7_1249300: protein phosphatase PPM4, putative
- PF3D7_1248900: 26S protease regulatory subunit 8, putative
- PF3D7_1428500: protein kinase, putative
- PF3D7_1132000: ubiquitin-like protein, putative
- PF3D7_1132200: T-complex protein 1 subunit alpha
- PF3D7_1355300: histone-lysine N-methyltransferase, putative
- PF3D7_1333700: histone H3-like centromeric protein CSE4
- PF3D7_0813200: CS domain protein, putative
- PF3D7_1220900
- PF3D7_1464000: YL1 nuclear protein, putative
- PF3D7_0629700: SET domain protein, putative
- PF3D7_1211600: lysine-specific histone demethylase 1, putative
- PF3D7_0906500: arginase
- PF3D7_0922200: S-adenosylmethionine synthetase
- PF3D7_0624000: hexokinase
- PF3D7_1453800: glucose-6-phosphate dehydrogenase-6-phosphogluconolactonase
- PF3D7_0525100: acyl-CoA synthetase
- PF3D7_1342800
- PF3D7_1244000: glucose inhibited division protein a homologue, putative
- PF3D7_1446400: pyruvate dehydrogenase E1 component subunit beta
- PF3D7_1448800: Appr-1-p processing domain protein
- PF3D7_0801800: mannose-6-phosphate isomerase, putative
- PF3D7_0610800
- PF3D7_1209500: cGMP-specific 3',5'-cyclic phosphodiesterase alpha
- PF3D7_0111300: p-loop containing nucleoside triphosphate hydrolase, putative
- PF3D7_1204600: cytidine deaminase, putative
- PF3D7_1023200: orotidine 5'-phosphate decarboxylase
- PF3D7_1037700: enhancer of rudimentary homolog, putative
- PF3D7_0627800: acetyl-CoA synthetase
- PF3D7_0936700: lysophospholipase, putative
- PF3D7_1343000: phosphoethanolamine N-methyltransferase
- PF3D7_1425200: enoyl-CoA hydratase, putative
- PF3D7_0702200: lysophospholipase lpl20
- PF3D7_1476700: lysophospholipase lpl1, lpl1
- PF3D7_0109900
- PF3D7_0731600: acyl-CoA synthetase
- PF3D7_1242600: protein farnesyltransferase subunit alpha
- PF3D7_0514800: inositol polyphosphate multikinase, putative
- PF3D7_1412400: 1-phosphatidylinositol-3-phosphate 5-kinase
- PF3D7_1124100: beach domain-containing protein, putative
- PF3D7_1214300: geranylgeranyl transferase type-2 subunit beta, putative
- PF3D7_0720700: phosphoinositide-binding protein px1
- PF3D7_0622200: tRNA-2-methylthio-n(6)-dimethylallyladenosine synthase
- PF3D7_0509800: phosphatidylinositol 4-kinase beta
- PF3D7_1143900: ATP-dependent (s)-NAD(P)H-hydrate dehydratase, putative
- PF3D7_1405500: COBW domain-containing protein 1, putative
- PF3D7_0623200: ferredoxin--NADP reductase
- PF3D7_0303600: plasmoredoxin
- PF3D7_1345100: thioredoxin 2
- PF3D7_0606900: glutaredoxin-like protein
- PF3D7_0623500: superoxide dismutase [Fe]
- PF3D7_0709200: Cg6 protein glutaredoxin-like protein
- PF3D7_0720400: ferrodoxin reductase-like protein
- PF3D7_0807300: ras-related protein Rab-18
- PF3D7_0815200: importin beta, putative
- PF3D7_1315900: exportin-T, putative
- PF3D7_0606700: coatomer alpha subunit, putative
- PF3D7_0627700: transportin
- PF3D7_1474600
- PF3D7_1330400: ER lumen protein retaining receptor 1, putative
- PF3D7_0524000
- PF3D7_1105600: translocon component PTEX88
- PF3D7_0310700: trafficking protein particle complex subunit 4, putative
- PF3D7_0911700: GTP-binding protein, putative
- PF3D7_0516000: RAP protein, putative
- PF3D7_0904100: AP-4 complex subunit epsilon, putative
- PF3D7_1034000: Sec1 family protein, putative, SLY1
- PF3D7_1316800: protein transport protein SEC20, putative
- PF3D7_1245800: epsin-like protein, putative
- PF3D7_1417400
- PF3D7_0320100: protein transport protein SEC22
- PF3D7_1214400: ER membrane protein complex subunit 6, putative
- PF3D7_1353400: Ran-binding protein, putative
- PF3D7_0526900: transmembrane emp24 domain-containing protein, putative
- PF3D7_1439800: vesicle-associated membrane protein, putative
- PF3D7_0303000: N-ethylmaleimide-sensitive fusion protein
- PF3D7_0935200
- PF3D7_0502000: vacuolar protein sorting-associated protein 11, putative
- PF3D7_0301600: Plasmodium exported protein (hyp1), unknown function gametocyte exported protein 21
- PF3D7_0523900: merc domain-containing protein, putative
- PF3D7_0424600: plasmodium exported protein (phistb)
- PF3D7_0219900: Plasmodium exported protein, unknown function
- PF3D7_0219800: Plasmodium exported protein (PHISTc), unknown function
- PF3D7_0936300: ring-exported protein 3
- PF3D7_1302300: Plasmodium exported protein, unknown function
- PF3D7_1007000
- PF3D7_0936100
- PF3D7_0113400
- PF3D7_0936400: ring-exported protein 4
- PF3D7_1476600: Plasmodium exported protein, unknown function
- PF3D7_0831100: surface-associated interspersed protein 8.1 (SURFIN 8.1)
- PF3D7_0113100: surface-associated interspersed protein 1.1 (SURFIN 1.1)
- PF3D7_0113000: glutamic acid-rich protein
- PF3D7_0532300: Plasmodium exported protein (PHISTb), unknown function
- PF3D7_1002000
- PF3D7_0108700: secreted ookinete protein, putative
- PF3D7_1452000: rhoptry neck protein 2
- PF3D7_0522600: magnesium transporter NIPA, putative
- PF3D7_1017500: myosin essential light chain ELC
- PF3D7_0408600: sporozoite invasion-associated protein 1
- PF3D7_1202300: dynein heavy chain, putative
- PF3D7_1410800: ankyrin-repeat protein, putative
- PF3D7_0718000: dynein heavy chain, putative
- PF3D7_1465800: dynein beta chain, putative
- PF3D7_1463900: rhoptry neck protein 11, putative
- PF3D7_0905300: dynein heavy chain, putative
- PF3D7_1439500: oocyst rupture protein 2, putative
- PF3D7_0729900
- PF3D7_1335400: reticulocyte binding protein 2 homologue a
- PF3D7_0719300: actin-related protein arp6
- PF3D7_1027200
- PF3D7_0616800: malate:quinone oxidoreductase, putative
- PF3D7_1014700: prohibitin 2, putative
- PF3D7_0318100
- PF3D7_0927300: fumarate hydratase
- PF3D7_1209400: cytosolic iron-sulfur protein assembly protein 1, putative
- PF3D7_0214200
- PF3D7_1356200: mitochondrial import inner membrane translocase subunit TIM23, putative
- PF3D7_0908800: mitochondrial carrier protein, putative
- PF3D7_0824600: Fe-S cluster assembly protein DRE2, putative
- PF3D7_1347200: nucleoside transporter 1, NT1
- PF3D7_0914700: apicomplexan amino acid transporter apiat2, putative
- PF3D7_0709000: chloroquine resistance transporter
- PF3D7_0523000
- PF3D7_0705900: ATP synthase subunit C, putative
- PF3D7_0212800: multidrug efflux pump, putative, MATE
- PF3D7_0210300: monocarboxylate transporter, putative
- PF3D7_0828600: folate transporter 1 FT1
- PF3D7_1339900: ABC transporter B family member 5, putative, ABCB5
- PF3D7_1469400: nucleoside transporter 3, putative, NT3
- PF3D7_1333800: swelling-induced anion-selective channel
- PF3D7_1219600: phospholipid-transporting ATPase 2
- PF3D7_0106100
- PF3D7_1137300: Clptm1 domain-containing protein, putative
- PF3D7_1013000: zinc finger protein, putative
- PF3D7_0216800: tmem121 domain-containing protein, putative
- PF3D7_1428400: WD and tetratricopeptide repeats protein 1, putative
- PF3D7_1355900: rwd domain-containing protein, putative
- PF3D7_1228800: WD repeat-containing protein, putative
- PF3D7_0823100: RWD domain-containing protein, putative
- PF3D7_1212300: WD repeat-containing protein, putative
- PF3D7_0525500: WD repeat-containing protein, putative
- PF3D7_1410300
- PF3D7_1467200: WD repeat-containing protein 79, putative
- PF3D7_1133700: FHA domain-containing protein, putative
- PF3D7_0919800: TLD domain-containing protein
- mal_mito_3: apocytochrome b (cyb)

Category: Morphology and Pathology > Pathology
